Relations of Homo sapiens RHOB in PhosphoSitePlus, through Pathway Commons

RHOB has its phosphorylation controlled by CSNK1A1 [PMID 18590726, 27503856].